Doxepin hydrochloride (USP)
KEGG drug D00814
Also called: Sinequan (TN); Zonalon (TN)

## Properties
* Formula: C19H21NO. HCl
* Exact mass: 315.1390
* Mol weight: 315.83

## Efficacy
* Antidepressant, H1 receptor antagonist, Serotonin-noradrenaline reuptake inhibitor (SNRI)

## Diseases
* Atopic dermatitis
* Insomnia

## Targets
* HRH1
* SLC6A4 (HTT)
* SLC6A2 (NAT1)

## Pathways of the targets
* Neuroactive ligand-receptor interaction (hsa04080)
* Synaptic vesicle cycle (hsa04721)
* Serotonergic synapse (hsa04726)
* Inflammatory mediator regulation of TRP channels (hsa04750)

## Metabolism
* Enzyme: CYP2C19, CYP2D6; CYP1A2, CYP2C9

## Class
* Neuropsychiatric agent
* DG01730  Non-selective monoamine reuptake inhibitor
* DG01728  Tricyclic antidepressant
* Metabolizing enzyme substrate
* DG01892  CYP1A2 substrate
* DG01642  CYP2C9 substrate
* DG01639  CYP2C19 substrate
* DG01644  CYP2D6 substrate

## Products
* DOXEPIN (Actavis Pharma), DOXEPIN (Ajanta Pharma USA), DOXEPIN (Archis Pharma LLC), DOXEPIN (Aurobindo Pharma Limited), DOXEPIN (Bryant Ranch Prepack), DOXEPIN (Bryant Ranch Prepack), DOXEPIN (Marlex Pharmaceuticals), DOXEPIN (North Star Rx LLC), DOXEPIN (Strides Pharma Science Limited), DOXEPIN (Viona Pharmaceuticals), DOXEPIN (Zydus Lifesciences Limited), DOXEPIN HCL (Direct_Rx), DOXEPIN HCL (Direct_Rx), DOXEPIN HCL (Direct_Rx), DOXEPIN HCL (Direct_Rx), DOXEPIN HCL (Direct_rx), DOXEPIN HCL (Direct_rx), DOXEPIN HYDROCHLORIDE (A-S Medication Solutions), DOXEPIN HYDROCHLORIDE (A-S Medication Solutions), DOXEPIN HYDROCHLORIDE (Advanced Rx Pharmacy of Tennessee), DOXEPIN HYDROCHLORIDE (Advanced Rx of Tennessee), DOXEPIN HYDROCHLORIDE (Ajanta Pharma USA), DOXEPIN HYDROCHLORIDE (Alembic Pharmaceuticals Limited), DOXEPIN HYDROCHLORIDE (Alembic Pharmaceuticals), DOXEPIN HYDROCHLORIDE (Amneal Pharmaceuticals NY LLC), DOXEPIN HYDROCHLORIDE (Amneal Pharmaceuticals NY LLC), DOXEPIN HYDROCHLORIDE (Aphena Pharma Solutions - Tennessee), DOXEPIN HYDROCHLORIDE (Appco Pharma LLC), DOXEPIN HYDROCHLORIDE (Aurobindo Pharma Limited), DOXEPIN HYDROCHLORIDE (Bryant Ranch Prepack), DOXEPIN HYDROCHLORIDE (Bryant Ranch Prepack), DOXEPIN HYDROCHLORIDE (Bryant Ranch Prepack), DOXEPIN HYDROCHLORIDE (Bryant Ranch Prepack), DOXEPIN HYDROCHLORIDE (Bryant Ranch Prepack), DOXEPIN HYDROCHLORIDE (Bryant Ranch Prepack), DOXEPIN HYDROCHLORIDE (Bryant Ranch Prepack), DOXEPIN HYDROCHLORIDE (Bryant Ranch Prepack), DOXEPIN HYDROCHLORIDE (Bryant Ranch Prepack), DOXEPIN HYDROCHLORIDE (Bryant Ranch Prepack), DOXEPIN HYDROCHLORIDE (Bryant Ranch Prepack), DOXEPIN HYDROCHLORIDE (Bryant Ranch Prepack), DOXEPIN HYDROCHLORIDE (Bryant Ranch Prepack), DOXEPIN HYDROCHLORIDE (Bryant Ranch Prepack), DOXEPIN HYDROCHLORIDE (Bryant Ranch Prepack), DOXEPIN HYDROCHLORIDE (Bryant Ranch Prepack), DOXEPIN HYDROCHLORIDE (Bryant Ranch Prepack), DOXEPIN HYDROCHLORIDE (Bryant Ranch Prepack), DOXEPIN HYDROCHLORIDE (Bryant Ranch Prepack), DOXEPIN HYDROCHLORIDE (Chartwell RX), DOXEPIN HYDROCHLORIDE (Contract Pharmacal Corp.), DOXEPIN HYDROCHLORIDE (Currax Pharmaceuticals LLC dba Cypress), DOXEPIN HYDROCHLORIDE (Endo USA), DOXEPIN HYDROCHLORIDE (Epic Pharma), DOXEPIN HYDROCHLORIDE (First Nation Group), DOXEPIN HYDROCHLORIDE (Florida Pharmaceutical Products), DOXEPIN HYDROCHLORIDE (Golden State Medical Supply), DOXEPIN HYDROCHLORIDE (Heritage Pharmaceuticals Inc. d/b/a Avet Pharmaceuticals), DOXEPIN HYDROCHLORIDE (Lannett Company), DOXEPIN HYDROCHLORIDE (Leading Pharma), DOXEPIN HYDROCHLORIDE (Leading Pharma), DOXEPIN HYDROCHLORIDE (Lifestar Pharma LLC), DOXEPIN HYDROCHLORIDE (Major Pharmaceuticals), DOXEPIN HYDROCHLORIDE (Micro Labs Limited), DOXEPIN HYDROCHLORIDE (Mylan Institutional), DOXEPIN HYDROCHLORIDE (Mylan Pharmaceuticals), DOXEPIN HYDROCHLORIDE (Mylan Pharmaceuticals), DOXEPIN HYDROCHLORIDE (NorthStar RxLLC), DOXEPIN HYDROCHLORIDE (Novadoz Pharmaceuticals LLC), DOXEPIN HYDROCHLORIDE (Novadoz Pharmaceuticals LLC), DOXEPIN HYDROCHLORIDE (NuCare Pharmaceuticals), DOXEPIN HYDROCHLORIDE (NuCare Pharmaceuticals), DOXEPIN HYDROCHLORIDE (PD-Rx Pharmaceuticals), DOXEPIN HYDROCHLORIDE (PD-Rx Pharmaceuticals), DOXEPIN HYDROCHLORIDE (PD-Rx Pharmaceuticals), DOXEPIN HYDROCHLORIDE (PD-Rx Pharmaceuticals), DOXEPIN HYDROCHLORIDE (PURACAP LABORATORIES LLC DBA BLU PHARMACEUTICALS), DOXEPIN HYDROCHLORIDE (Proficient Rx LP), DOXEPIN HYDROCHLORIDE (Proficient Rx LP), DOXEPIN HYDROCHLORIDE (Proficient Rx LP), DOXEPIN HYDROCHLORIDE (Proficient Rx LP), DOXEPIN HYDROCHLORIDE (REMEDYREPACK), DOXEPIN HYDROCHLORIDE (REMEDYREPACK), DOXEPIN HYDROCHLORIDE (REMEDYREPACK), DOXEPIN HYDROCHLORIDE (REMEDYREPACK), DOXEPIN HYDROCHLORIDE (REMEDYREPACK), DOXEPIN HYDROCHLORIDE (REMEDYREPACK), DOXEPIN HYDROCHLORIDE (REMEDYREPACK), DOXEPIN HYDROCHLORIDE (REMEDYREPACK), DOXEPIN HYDROCHLORIDE (REMEDYREPACK), DOXEPIN HYDROCHLORIDE (REMEDYREPACK), DOXEPIN HYDROCHLORIDE (Redpharm Drug), DOXEPIN HYDROCHLORIDE (Rising Pharma Holdings), DOXEPIN HYDROCHLORIDE (Sun Pharmaceutical Industries), DOXEPIN HYDROCHLORIDE (Sun Pharmaceutical Industries), DOXEPIN HYDROCHLORIDE (Teva Pharmaceuticals USA), DOXEPIN HYDROCHLORIDE (direct rx)

## Classification
* Anatomical Therapeutic Chemical (ATC) classification > D DERMATOLOGICALS > D04 ANTIPRURITICS, INCL. ANTIHISTAMINES, ANESTHETICS, ETC. > D04A ANTIPRURITICS, INCL. ANTIHISTAMINES, ANESTHETICS, ETC. > D04AX Other antipruritics > D04AX01 Doxepin
* Anatomical Therapeutic Chemical (ATC) classification > N NERVOUS SYSTEM > N06 PSYCHOANALEPTICS > N06A ANTIDEPRESSANTS > N06AA Non-selective monoamine reuptake inhibitors > N06AA12 Doxepin
* USP drug classification > Antidepressants > Tricyclics > Doxepin
* USP drug classification > Anxiolytics > Anxiolytics, Other > Doxepin
* USP drug classification > Dermatological Agents > Dermatitis and Pruitus Agents > Dermatitis and Pruitus Agents, Other > Doxepin
* Drug groups > Neuropsychiatric agent > DG01730  Non-selective monoamine reuptake inhibitor > DG00937  Doxepin
* Drug groups > Neuropsychiatric agent > DG01728  Tricyclic antidepressant > DG00937  Doxepin
* Drug groups > Metabolizing enzyme substrate > DG01892  CYP1A2 substrate > DG00937  Doxepin
* Drug groups > Metabolizing enzyme substrate > DG01642  CYP2C9 substrate > DG00937  Doxepin
* Drug groups > Metabolizing enzyme substrate > DG01639  CYP2C19 substrate > DG00937  Doxepin
* Drug groups > Metabolizing enzyme substrate > DG01644  CYP2D6 substrate > DG00937  Doxepin
* Drug classes > Neuropsychiatric agent > DG01730  Non-selective monoamine reuptake inhibitor
* Target-based classification of drugs > G Protein-coupled receptors > Rhodopsin family > Histamine > HRH1
* Target-based classification of drugs > Transporters > Solute carrier family > SLC6 > SLC6A2 (NAT1)
* Target-based classification of drugs > Transporters > Solute carrier family > SLC6 > SLC6A4 (HTT)
* Drug metabolizing enzymes and transporters [br08309.html] > Drug metabolizing enzymes
* Pharmacogenomic biomarkers [br08341.html] > Polymorphisms and mutations affecting drug response

## Comment
* ATC code: D04AX01 N06AA12
* Chemical structure group: DG00937
* Product (DG00937): D00814<US>

## Cross-references
* CAS: 1229-29-4
* PubChem: 7847879
* LigandBox: D00814
* NIKKAJI: J349.695C
